# ELL-NR3C2 complex

Organism: Homo sapiens
Source: CORUM
Cell line: HEK293 cells
Purification: two hybrid; coimmunoprecipitation; gst pull down
Reference: PMID 15650021

ELL interacts exclusively with the AF-1b region of the mineralocorticoid receptor (NR3C2; MR) to potentiate MR-mediated transactivation while conversely repressing glucocorticoid receptor-mediated transactivation.

Subunits (2):
- ELL (elongation factor for RNA polymerase II): RNA polymerase II elongation factor ELL
- NR3C2 (nuclear receptor subfamily 3 group C member 2): Mineralocorticoid receptor

Synonyms: ELL-MR complex
Functions: nucleus; positive regulation of DNA-templated transcription; cellular response to steroid hormone stimulus
Drugs: Using luciferase reporter gene experiments in RC.SV3 cells, it was shown that spironolactone as well as (the for MR non-FDA approved drugs) aldosterone and cortisol increase the activity of the ELL-NR3C2 complex (PMID: 15650021).
